Category: SF3a complex
Organism: Homo sapiens
Source: HGNC, mainclass

Members (3):
1. SF3A1, SF3A2, SF3A3